One lipid class (a kind of Monoalkylglycero-3-phosphoethanolamine), from SwissLipids.
SMILES: [NH3+]CCOP([O-])(=O)OCC(O)COC=C[*]

Together, these records describe 1-O-(alk-1-enyl)-glycero-3-phosphoethanolamine.